Lipopolysaccharide Biosynthesis / Recycling in an organism that the file does not name
Subsystem of Published model iRS605_fixed, a genome-scale metabolic model of an organism that the file does not name. It holds 18 reactions.
The model file names no subsystems; reactions are grouped by the subsystem or pathway that their identifiers have in BiGG, VMH, KEGG or MetaCyc, so a group may be only a fragment of its pathway.

- D-Arabinose 5-phosphate + H2O + Phosphoenolpyruvate → 3-Deoxy-D-manno-octulosonate 8-phosphate + Phosphate in the cytosol. 2-dehydro-3-deoxy-phosphooctonate aldolase (EC 2.5.1.55), no gene assigned.
- H2O + 3-Deoxy-D-manno-octulosonate 8-phosphate → 3-Deoxy-D-manno-2-octulosonate + Phosphate in the cytosol. 3-deoxy-manno-octulosonate-8-phosphatase (EC 3.1.3.45), no gene assigned.
- Sedoheptulose 7-phosphate ⇌ D-Glycero-D-manno-heptose 7-phosphate in the cytosol. sedoheptulose 7-phosphate isomerase (EC 5.3.1.28), no gene assigned.
- ATP + D-Glycero-D-manno-heptose 7-phosphate → ADP + D-Glycero-D-manno-heptose 1,7-bisphosphate + H+ in the cytosol. D-glycero-D-manno-heptose 7-phosphate kinase, no gene assigned.
- D-Glycero-D-manno-heptose 1,7-bisphosphate + H2O → D-Glycero-D-manno-heptose 1-phosphate + Phosphate in the cytosol. D-glycero-D-manno-heptose 1,7-bisphosphate phosphatase, no gene assigned.
- ATP + D-Glycero-D-manno-heptose 1-phosphate + H+ → ADP-D-glycero-D-manno-heptose + Diphosphate in the cytosol. D-glycero-D-manno-hepose 1-phosphate adenyltransferase (EC 2.7.7.70), no gene assigned.
- ADP-D-glycero-D-manno-heptose → ADP-L-glycero-D-manno-heptose in the cytosol. ADP-D-glycero-D-manno-heptose epimerase (EC 5.1.3.20), no gene assigned.
- (3R)-3-Hydroxytetradecanoyl-[acyl-carrier protein] + UDP-N-acetyl-D-glucosamine ⇌ acyl carrier protein + UDP-3-O-(3-hydroxytetradecanoyl)-N-acetylglucosamine in the cytosol. UDP-N-acetylglucosamine acyltransferase (EC 2.3.1.129), no gene assigned.
- H2O + UDP-3-O-(3-hydroxytetradecanoyl)-N-acetylglucosamine → Acetate + UDP-3-O-(3-hydroxytetradecanoyl)-D-glucosamine in the cytosol. UDP-3-0-acyl N-acetylglucosamine deacetylase (EC 3.5.1.108), no gene assigned.
- (3R)-3-Hydroxytetradecanoyl-[acyl-carrier protein] + UDP-3-O-(3-hydroxytetradecanoyl)-D-glucosamine → acyl carrier protein + H+ + UDP-2,3-bis(3-hydroxytetradecanoyl)glucosamine in the cytosol. UDP-3-O-(3-hydroxymyristoyl)glucosamine acyltransferase (EC 2.3.1.191), no gene assigned.
- 2,3-Bis(3-hydroxytetradecanoyl)-beta-D-glucosaminyl 1-phosphate + UDP-2,3-bis(3-hydroxytetradecanoyl)glucosamine → H+ + Lipid A Disaccharide + UDP in the cytosol. Lipid A disaccaride synthase (EC 2.4.1.182), no gene assigned.
- ATP + Lipid A Disaccharide → ADP + H+ + 2,3-Bis(3-hydroxytetradecanoyl)-D-glucosaminyl-1,6-beta-D-2,3-bis(3-hydroxytetradecanoyl)-beta-D-glucosaminyl 1-phosphate in the cytosol. Tetraacyldisaccharide 4'kinase (EC 2.7.1.130), no gene assigned.
- CMP-3-deoxy-D-manno-octulosonate + 2,3-Bis(3-hydroxytetradecanoyl)-D-glucosaminyl-1,6-beta-D-2,3-bis(3-hydroxytetradecanoyl)-beta-D-glucosaminyl 1-phosphate → CMP + H+ + KDO-lipid IV(A) in the cytosol. 3-deoxy-D-manno-octulosonic acid transferase (EC 2.4.99.12), no gene assigned.
- CMP-3-deoxy-D-manno-octulosonate + KDO-lipid IV(A) → CMP + H+ + KDO(2)-lipid IV(A) in the cytosol. 3-deoxy-D-manno-octulosonic acid transferase (EC 2.4.99.13), no gene assigned.
- Dodecanoyl-ACP (n-C12:0ACP) + KDO(2)-lipid IV(A) → acyl carrier protein + KDO(2)-lipid IV(A) with laurate in the cytosol. Endotoxin Synthesis (lauroyl transferase) (EC 2.3.1.241), no gene assigned.
- KDO(2)-lipid IV(A) with laurate + Myristoyl-ACP (n-C14:0ACP) → acyl carrier protein + KDO(2)-lipid (A) in the cytosol. Endotoxin Synthesis (myristoyl transferase) (EC 2.3.1.243), no gene assigned.
- Hexadecenoyl-ACP (n-C16:1ACP) + KDO(2)-lipid IV(A) → acyl carrier protein + KDO(2)-lipid IV(A) with palmitoleoyl in the cytosol. Endotoxin Synthesis (palmitoleoyl ACP), no gene assigned.
- H2O + UDP-2,3-bis(3-hydroxytetradecanoyl)glucosamine → 2 H+ + 2,3-Bis(3-hydroxytetradecanoyl)-beta-D-glucosaminyl 1-phosphate + UMP in the cytosol. UDP-sugar hydrolase (EC 3.6.1.54), no gene assigned.